One subsystem of iRhto1108C (BioModels MODEL2408140001), a genome-scale metabolic model of an unnamed organism: 13 reactions and 15 genes.
The model assigns no subsystems; reactions are grouped by the KEGG pathway of their KEGG reaction, so a group may be only a fragment of its pathway.

1. 2-aminoadipate transaminase, EC 2.6.1.39
   2-oxoadipic acid + L-glutamate <-> L-2-aminoadipate + 2-oxoglutarate  (cytoplasm)
   Genes: ARO8 [rt7471] or BNA3 [rt0172] or rt4039
   KEGG R01939

2. aspartate kinase, EC 2.7.2.4
   L-aspartate + ATP -> 4-phospho-L-aspartate + ADP  (cytoplasm)
   Genes: HOM3 [rt6294]
   KEGG R00480

3. aspartate-semialdehyde dehydrogenase, EC 1.2.1.11
   4-phospho-L-aspartate + H+ + NADPH -> L-aspartate 4-semialdehyde + NADP(+) + phosphate  (cytoplasm)
   Genes: HOM2 [rt1962]
   KEGG R02291

4. homoserine dehydrogenase (NADP), EC 1.1.1.3
   L-aspartate 4-semialdehyde + H+ + NADPH -> L-homoserine + NADP(+)  (cytoplasm)
   Genes: HOM6 [rt3712] or (HOM6 [rt3712] and rt8370)
   KEGG R01775

5. homoserine dehydrogenase (NADH), EC 1.1.1.3
   L-aspartate 4-semialdehyde + H+ + NADH -> L-homoserine + NAD  (cytoplasm)
   Genes: HOM6 [rt3712] or (HOM6 [rt3712] and rt8370)
   KEGG R01775

6. saccharopine dehydrogenase (NADP, L-glutamate forming), EC 1.5.1.10
   L-allysine + L-glutamate + H+ + NADPH -> H2O + NADP(+) + L-saccharopine  (cytoplasm)
   Genes: LYS9 [rt8465]
   KEGG R02315

7. saccharopine dehydrogenase (NAD, L-lysine forming), EC 1.5.1.7
   H2O + NAD + L-saccharopine -> 2-oxoglutarate + H+ + L-lysine + NADH  (cytoplasm)
   Genes: LYS1 [rt5719] or LYS9 [rt8465]
   KEGG R00715

8. homocitrate synthase, EC 2.3.3.14
   acetyl-CoA + 2-oxoglutarate + H2O -> CoA + H+ + homocitrate  (mitochondrion)
   Genes: LYS20,LYS21 [rt6488]
   KEGG R00271

9. 2-methylcitrate dehydratase, EC 4.2.1.114
   homocitrate <-> H2O + but-1-ene-1,2,4-tricarboxylic acid  (mitochondrion)
   Genes: LYS4 [rt7648]
   KEGG R03444

10. homoacontinate hydratase, EC 4.2.1.36
   H2O + but-1-ene-1,2,4-tricarboxylic acid <-> homoisocitrate  (mitochondrion)
   Genes: LYS4 [rt7648] or ACO1,ACO2 [rt3256] or ACO2 [rt6232]
   KEGG R04371

11. homoisocitrate dehydrogenase, EC 1.1.1.87
   homoisocitrate + NAD -> 2-oxoadipic acid + CO2 + NADH  (mitochondrion)
   Genes: LYS12 [rt2060]
   KEGG R01934

12. homocitrate synthase, EC 2.3.3.14
   acetyl-CoA + 2-oxoglutarate + H2O -> CoA + H+ + homocitrate  (nucleus)
   Genes: LYS20,LYS21 [rt6488]
   KEGG R00271

13. succinyl-diaminopimelate desuccinylase, EC 3.5.1.18
   H2O + N-Succinyl-LL-2,6-diaminoheptanedioate -> LL-2,6-diaminoheptanedioate + succinate  (cytoplasm)
   Genes: rt3986
   KEGG R02734

Genes: ARO8, BNA3, rt4039, LYS4, HOM3, HOM2, ACO1,ACO2, ACO2, LYS12, HOM6, rt8370, LYS1, LYS9, LYS20,LYS21, rt3986

Subsystem: Lysine biosynthesis